Processing, maturation and transport of corticotropin-releasing hormone (CRH) hormone (Human)
GO-CAM causal activity model. Organism: Homo sapiens.
Gene products: CRH, PAM, PCSK2

Steps, upstream to downstream:
1. serine-type endopeptidase activity, enabled by PCSK2 [direct assay: PMID 8879041]
   input: CRH [PMID 8879041]
   part of: peptide hormone processing [PMID 8879041]
   directly positively regulates (+) step 2 (PAM peptidylglycine monooxygenase activity) [direct assay: PMID 7626024]

2. peptidylglycine monooxygenase activity, enabled by PAM [direct assay: PMID 2357221]
   input: CRH [GO_REF:0000024]
   part of: peptide amidation (part of protein maturation) [PMID 2357221]
   provides input for step 3 (PAM peptidylamidoglycolate lyase activity) [direct assay: PMID 2357221]

3. peptidylamidoglycolate lyase activity, enabled by PAM [direct assay: PMID 2357221]
   input: CRH [GO_REF:0000024]
   part of: peptide amidation (part of protein maturation) [PMID 2357221]
   directly positively regulates (+) step 4 (CRH corticotropin-releasing hormone activity) [direct assay: PMID 2357221]

4. corticotropin-releasing hormone activity, enabled by CRH [direct assay: PMID 32004469]
   occurs in: extracellular region [PMID 2839838]
   part of: positive regulation of corticotropin secretion (part of general adaptation syndrome) [PMID 11329063]